Proline synthase co-transcribed bacterial homolog protein (gene PROSC, UniProt O94903, HMDBP03037, locus 8p11.2)

Organism: Homo sapiens
Type: enzyme
Domains: Ala_racemase_N (PF01168)

Associated metabolites:
Pyridoxal 5'-phosphate; L-Proline (PMID 17139284, 17016423)

References:
PMID 15489334, PMID 19690332, PMID 11230166, PMID 10496079